Kinetic measurements of one enzymatic reaction
Acidaminococcus fermentans: glutaconate CoA-transferase (EC 2.8.3.12), gctA (Q59111), gctB (Q59112), gctA (Q59111). Source: Glutaconate CoA-transferase from Acidaminococcus fermentans (PMID 6945182).
  - forward direction; pH 7, 25 °C; concentration(Acetyl-CoA) 0.0001 M, Km(Isocrotonate) 0.1 M

Reaction: Acetyl-CoA + Isocrotonate <-> Acetate + Isocrotonoyl-CoA (SABIO-RK)